Text mining of the figure suggests these Homo sapiens genes: RHO, CDC42, RAC1

Caption: Rho GTPase signaling pathway in cell migration. Rho GTPases regulate cell migration via effector molecules: RhoA mediates cell contraction, Rac1 drives lamellipodia extension and Cdc42 promotes filopodia formation. Created with BioRender.com. RTK, receptor tyrosine kinase; GPCR, G protein-coupled receptor; GDI, GDP dissociation inhibitor; GAP, GTPase-activating protein; GEF, guanine nucleotide exchange factor; ROCK, Rho-associated coiled-coil forming protein kinase; WASP, Wiskott-Aldrich syndrome protein; Arp, actin-related protein; Rac, Ras-related C3 botulinum toxin substrate; PAK, p21-activated kinase
Paper: Cell migration in diabetic wound healing: Molecular mechanisms and therapeutic strategies (Review). Jielin Song, et al. Int J Mol Med. 2025 Aug;56(2). PMC12180913, F4
Pathway figure: Rho GTPase signaling pathway in cell migration
